Putative synaptic mechanisms of (2R,6R)- and (2S,6S)-hydroxynorketamine
Hydroxynorketamines: Pharmacology and Potential Therapeutic Applications. Jaclyn N. Highland, et al. Pharmacol Rev. 2021 Apr;73(2):763-791. PMC7938660, F2

Putative synaptic mechanisms of (2R,6R)- and (2S,6S)-hydroxynorketamine. (2R,6R)- HNK acts on the presynaptic terminal to increase glutamate release, possibly via signaling mechanisms convergent with mGlu2, whereby (2R,6R)-HNK disinhibits the mGlu2-induced cAMP release, or via another glutamate release mechanism. Subsequent to enhanced glutamate release, AMPAR activation leads to enhanced BDNF release, TrkB activation, and subsequent activation of plasticity-relevant signal cascades, including an increase in protein kinase B (AKT), extracellular signal–related kinases (ERK)/mitogen-activated proteain kinases (MAPK), and mTORC1 pathway activity. These signaling cascades result in protein synthesis, including increased AMPAR expression, and synaptogenesis, ultimately promoting enhanced synaptic strength. (2R,6R)-HNK may also disrupt TrkB/AP-2 interactions, thereby inhibiting TrkB endocytosis and enhancing TrkB stability at the synapse. Additionally, (2S,6S)-HNK has moderate affinity to inhibit NMDARs and may act to increase intracellular signal cascades via an NMDAR inhibition–dependent pathway, including inhibition of eEF2 signaling in addition to increased AKT, ERK/MAPK, and mTORC1 signaling.

Text mining of the figure suggests these Homo sapiens genes: GRM2, NTRK2, GRIN1, GRIN2A, GRIN2B, GRIN2C, GRIN2D, GRIN3A, GRIN3B, BDNF, BDNF-AS, AKT1, AKT2, AKT3, MAPK1, MAPK3, MAPK11, MAPK12, MAPK13, MAPK14, MAPK8, MAPK9, MAPK10, CRTC1, EEF2
